MNXR187034: reaction in the MetaNetX namespace

Reaction: 2-aminoprop-2-enoate + 2-methyl-3-sulfanylbutan-1-ol = S-(4-hydroxy-3-methylbutan-2-yl)-L-cysteine
Mass and charge balanced.
Compounds:
- 2-aminoprop-2-enoate (MNXM734499; chebi:76565), C3H5NO2, charge 0, SMILES C=C([NH3+])C(=O)[O-]
- 2-methyl-3-sulfanylbutan-1-ol (MNXM818944; chebi:156147), C5H12OS, charge 0, SMILES CC(S)C(C)CO
- S-(4-hydroxy-3-methylbutan-2-yl)-L-cysteine (MNXM818947; chebi:156146), C8H17NO3S, charge 0, SMILES CC(CO)C(C)SC[C@H]([NH3+])C(=O)[O-]

The same reaction in each source database:
- MetaCyc RXN-19551: S-(4-hydroxy-3-methylbutan-2-yl)-L-cysteine => 2-aminoprop-2-enoate + 2-methyl-3-sulfanylbutan-1-ol
- Rhea 64772: S-(4-hydroxy-3-methylbutan-2-yl)-L-cysteine = 2-methyl-3-sulfanylbutan-1-ol + 2-aminoprop-2-enoate
- ModelSEED rxn46721: S-(4-hydroxy-3-methylbutan-2-yl)-L-cysteine = Dehydroalanine + 2-methyl-3-sulfanylbutan-1-ol
